class b1 secretin peptide parathyroid hormone
Organism: Homo sapiens
Source: GPCRdb, functional category of intercellular communication
Parent category: receptor

Members (2):
- PTH1R, PTH2R